Lactoyl-CoAs (cpd27396) in ModelSEED biochemistry

formula C24H36N7O18P3S, charge -4, mass 839.0; SMILES CC(O)C(=O)SCCNC(=O)CCNC(=O)[C@H](O)C(C)(C)COP(=O)([O-])OP(=O)([O-])OC[C@H]1O[C@@H](n2cnc3c(N)ncnc32)[C@H](O)[C@@H]1OP(=O)([O-])[O-]; InChIKey VIWKEBOLLIEAIL-FBMOWMAESA-J

Synonyms: 2-hydroxypropanoyl CoA(4-); 3'-phosphonatoadenosine 5'-{3-[(3R)-3-hydroxy-4-{[3-({2-[(2-hydroxypropanoyl)sulfanyl]ethyl}amino)-3-oxopropyl]amino}-2,2-dimethyl-4-oxobutyl] diphosphate}; alpha-hydroxypropanoyl CoA(4-); lactoyl-CoA tetraanion; lactoyl-coenzyme A(4-)

MetaCyc Lactoyl-CoAs; ChEBI 57382

Consumed in:
- Lactoyl-CoAs <=> H2O + Acrylyl-CoA (rxn25961, EC 4.2.1.54)
- Lactoyl-CoAs + L-lysyl-[protein] <=> CoA + H+ + N(6)-lactoyl-L-lysyl-[protein] (rxn55170)